Pathway figure: The miRNA-target genes involved in cancer signaling pathways
Paper: Identification and validation of a four-miRNA (miRNA-21-5p, miRNA-9-5p, miR-149-5p, and miRNA-30b-5p) prognosis signature in clear cell renal cell carcinoma. Mingzhi Xie, et al. Cancer Manag Res. 2018;10:5759-5766. PMC6245347, Figure 4
Automatic matches of the figure's words to Homo sapiens gene names (unchecked): PTEN, FAS, PTH2, ABL1, MYC, YWHAE

Caption: The miRNA-target genes network constructed using the miRNet and the corresponding target genes involved in KEGG Pathways.Note: (A) The total network of four miRNAs and their targets; (B) pathways in cancer, (C) p53 signaling pathway; (D) cell cycle pathway; (E) renal cell carcinoma; (F) Wnt signaling pathway.Abbreviation: KEGG, Kyoto Encyclopedia of Genes and Genomes.
